levetimide
Type: synthetic organic

Targets:
- M2 receptor [Chrm2] (antagonist; pKi 4.8; rat; PMID 9454790)
- M2 receptor [CHRM2] (antagonist; pKi 5.0; human; PMID 9454790)